UDP-glucose 4,6-dehydratase
Rhea reaction RHEA:21500

Enzyme classification: EC 4.2.1.76, UDP-glucose 4,6-dehydratase
Equation: UDP-alpha-D-glucose = UDP-4-dehydro-6-deoxy-alpha-D-glucose + H2O
Participants:
- UDP-alpha-D-glucose [UDP-α-D-glucose(2−)]: CHEBI:58885; formula C15H22N2O17P2, charge -2; SMILES O=c1ccn([C@@H]2O[C@H](COP(=O)([O-])OP(=O)([O-])O[C@H]3O[C@H](CO)[C@@H](O)[C@H](O)[C@H]3O)[C@@H](O)[C@H]2O)c(=O)[nH]1
- UDP-4-dehydro-6-deoxy-alpha-D-glucose [UDP-4-dehydro-6-deoxy-α-D-glucose(2−)]: CHEBI:85329; formula C15H20N2O16P2, charge -2; SMILES C[C@H]1O[C@H](OP(=O)([O-])OP(=O)([O-])OC[C@H]2O[C@@H](n3ccc(=O)[nH]c3=O)[C@H](O)[C@@H]2O)[C@H](O)[C@@H](O)C1=O
- H2O [water]: CHEBI:15377; formula H2O, charge 0; SMILES O
Reaction SMILES (left to right): O=C1C=CN([C@@H]2O[C@H](COP(=O)([O-])OP(=O)([O-])O[C@H]3O[C@H](CO)[C@@H](O)[C@H](O)[C@H]3O)[C@@H](O)[C@H]2O)C(=O)N1>>C[C@H]1O[C@H](OP(=O)([O-])OP(=O)([O-])OC[C@H]2O[C@@H](N3C=CC(=O)NC3=O)[C@H](O)[C@@H]2O)[C@H](O)[C@@H](O)C1=O.[H]O[H]
Status: approved, chemically balanced.
Gene Ontology function: GO:0050377 UDP-glucose 4,6-dehydratase activity
Cross-references: MetaCyc UDP-GLUCOSE-46-DEHYDRATASE-RXN; KEGG R00293

Enzymes curated in Swiss-Prot (11 proteins, 9 organisms):
- Acanthamoeba polyphaga mimivirus (APMV): MIMI_R141, UDP-D-glucose 4,6-dehydratase (Q5UR12; physiological direction left-to-right; experimental; PMID:32083779)
- Arabidopsis thaliana (Mouse-ear cress): RHM3, Trifunctional UDP-glucose 4,6-dehydratase/UDP-4-keto-6-deoxy-D-glucose 3,5-epimerase/UDP-4-keto-L-rhamnose-reductase RHM3 (Q9LH76; by similarity); RHM2, Trifunctional UDP-glucose 4,6-dehydratase/UDP-4-keto-6-deoxy-D-glucose 3,5-epimerase/UDP-4-keto-L-rhamnose-reductase RHM2 (Q9LPG6; experimental; PMID:17190829); RHM1, Trifunctional UDP-glucose 4,6-dehydratase/UDP-4-keto-6-deoxy-D-glucose 3,5-epimerase/UDP-4-keto-L-rhamnose-reductase RHM1 (Q9SYM5; by similarity)
- Botrytis cinerea (Noble rot fungus) (Botryotinia fuckeliana): UG46DH, UDP-D-glucose 4,6-dehydratase (F8U971; physiological direction left-to-right; experimental; PMID:22102281)
- Homo sapiens (Human): TGDS, UDP-D-glucose 4,6-dehydratase (O95455; physiological direction left-to-right; experimental; PMID:40836090)
- Pyricularia oryzae (Rice blast fungus) (Magnaporthe oryzae): UG46DH, UDP-D-glucose 4,6-dehydratase (F8U969; physiological direction left-to-right; experimental; PMID:22102281)
- Bos taurus (Bovine): TGDS, UDP-D-glucose 4,6-dehydratase (A6QLW2; physiological direction left-to-right; by similarity)
- Dictyostelium discoideum (Social amoeba): tgds, UDP-D-glucose 4,6-dehydratase (Q54WS6; physiological direction left-to-right; by similarity)
- Mus musculus (Mouse): Tgds, UDP-D-glucose 4,6-dehydratase (Q8VDR7; physiological direction left-to-right; curator inference; PMID:40836090)
- Schizosaccharomyces pombe (strain 972 / ATCC 24843) (Fission yeast): tgd1, UDP-D-glucose 4,6-dehydratase (Q9HDU4; physiological direction left-to-right; by similarity)

Literature: PMID:680134, PMID:17190829
